# ITGA11-ITGB1-COL1A1 complex

Organism: Homo sapiens

## Subunits
Collagen alpha-1(I) chain (COL1A1, UniProt P02452). Type I collagen is a member of group I collagen (fibrillar forming collagen)
Integrin alpha-11 (ITGA11, UniProt Q9UKX5). Integrin alpha-11/beta-1 is a receptor for collagen.
Integrin beta-1 (ITGB1, UniProt P05556)